MNXR153497: Exchange of Flavin adenine dinucleotide oxidized

Reaction: FAD [side 1] = FAD [side 2]
Mass and charge balanced. Transport between compartments.
Compounds:
- FAD (MNXM1364149; chebi:57692), C27H33N9O15P2, charge 0, SMILES CC1=CC2=C(C=C1C)N(C[C@H](O)[C@H](O)[C@H](O)COP(=O)(O)OP(=O)(O)OC[C@H]1O[C@@H](N3C=NC4=C3N=CN=C4N)[C@H](O)[C@@H]1O)C1=NC(=O)NC(=O)C1=N2

The same reaction in each source database:
- BiGG EX_fad_e (Exchange of Flavin adenine dinucleotide oxidized): Flavin adenine dinucleotide oxidized [model boundary] = Flavin adenine dinucleotide oxidized [extracellular]
- BiGG FADt (FAD transporter, periplasm): Flavin adenine dinucleotide oxidized [periplasm] = Flavin adenine dinucleotide oxidized [cytosol]
- BiGG FADtex (FAD transport, outer membrane): Flavin adenine dinucleotide oxidized [extracellular] = Flavin adenine dinucleotide oxidized [periplasm]
- BiGG FADth (FAD transport by free diffusion, chloroplast): Flavin adenine dinucleotide oxidized [chloroplast] = Flavin adenine dinucleotide oxidized [cytosol]
- BiGG FADtm (FAD transport by free diffusion, mitochondria): Flavin adenine dinucleotide oxidized [mitochondrion] = Flavin adenine dinucleotide oxidized [cytosol]
- BiGG FADtru (FAD transporter, endoplasmic reticulum): Flavin adenine dinucleotide oxidized [cytosol] = Flavin adenine dinucleotide oxidized [endoplasmic reticulum]
- BiGG FADtx (FAD transport by free diffusion, glyoxysome): Flavin adenine dinucleotide oxidized [peroxisome] = Flavin adenine dinucleotide oxidized [cytosol]
- BiGG SK_fad_c (Sink fad): Flavin adenine dinucleotide oxidized [model boundary] = Flavin adenine dinucleotide oxidized [cytosol]
- BiGG r0870 (Facilitated diffusion): Flavin adenine dinucleotide oxidized [cytosol] = Flavin adenine dinucleotide oxidized [extracellular]
- MetaCyc TRANS-RXN-272: FAD [inside] => FAD [outside]
- Rhea 76535: FAD(in) = FAD(out)
- ModelSEED rxn29783 (TRANS-RXNAVI-26848.ce; TRANS-RXNBWI-3.cx): FAD [outside] = FAD [inside]
- ModelSEED rxn31563 (TRANS-RXNBWI-3.cx; TRANS-RXNAVI-26848.ce): FAD [inside] = FAD [outside]
- ModelSEED rxn32878 (TRANS-RXNAVI-26848.ce; TRANS-RXNBWI-3.cx; TR_met813_c_m): FAD [inside] = FAD [outside]
- ModelSEED rxn32880 (TRANS-RXNAVI-26848.ce; TRANS-RXNBWI-3.cx; TR_met813_c_p): FAD [inside] = FAD [outside]
- ModelSEED rxn32882 (TRANS-RXNAVI-26848.ce; TRANS-RXNBWI-3.cx; TR_met813_c_v): FAD [inside] = FAD [outside]
- VMH FADtm: Flavin adenine dinucleotide oxidized [cytosol] => Flavin adenine dinucleotide oxidized [mitochondrion]
- VMH FADtru: Flavin adenine dinucleotide oxidized [endoplasmic reticulum] => Flavin adenine dinucleotide oxidized [cytosol]
- VMH FADtx: Flavin adenine dinucleotide oxidized [cytosol] => Flavin adenine dinucleotide oxidized [peroxisome]
- VMH r0870: Flavin adenine dinucleotide oxidized [extracellular] => Flavin adenine dinucleotide oxidized [cytosol]
